Curated chemical-gene interactions, Comparative Toxicogenomics Database (part 3 of 12)
Organism: Rattus norvegicus

- [estradiol 3-benzoate co-treated with [the compound co-treated with Estradiol]] results in increased expression of CFI mRNA (PMID 32741896)
- [estradiol 3-benzoate co-treated with [the compound co-treated with Estradiol]] results in increased expression of CFP mRNA (PMID 32741896)
- [bisphenol A co-treated with the compound] results in decreased expression of CFTR mRNA (PMID 26496021)
- CGA protein promotes the reaction [CRH protein results in increased secretion of the compound] (PMID 23133512)
- CGA protein results in increased abundance of the compound (PMID 21458522)
- CGA protein results in increased secretion of the compound (PMID 19883722, 19921479)
- nonylphenol inhibits the reaction [CGA protein results in increased secretion of the compound] (PMID 19883722)
- Taurine affects the reaction [CGA protein results in increased secretion of the compound] (PMID 19921479)
- 8-Bromo Cyclic Adenosine Monophosphate inhibits the reaction [CRH protein inhibits the reaction [CGB3 protein results in increased chemical synthesis of the compound]] (PMID 2153673)
- 8-Bromo Cyclic Adenosine Monophosphate inhibits the reaction [Tetradecanoylphorbol Acetate inhibits the reaction [CGB3 protein results in increased chemical synthesis of the compound]] (PMID 2153673)
- astressin B inhibits the reaction [Lipopolysaccharides inhibits the reaction [CGB3 protein results in increased abundance of the compound]] (PMID 12207160)
- astressin B inhibits the reaction [UCN protein inhibits the reaction [CGB3 results in increased abundance of the compound]] (PMID 18719027)
- CGB3 protein results in increased abundance of the compound (PMID 12207160)
- CGB3 protein results in increased chemical synthesis of the compound (PMID 2153673)
- CGB3 results in increased abundance of the compound (PMID 18719027)
- [Cholera Toxin co-treated with CGB3 protein] results in increased chemical synthesis of the compound (PMID 2153673)
- [Colforsin co-treated with CGB3 protein] results in increased chemical synthesis of the compound (PMID 2153673)
- CRH protein inhibits the reaction [CGB3 protein results in increased chemical synthesis of the compound] (PMID 2153673)
- CRH protein inhibits the reaction [CGB3 results in increased abundance of the compound] (PMID 18719027)
- CRH protein inhibits the reaction [[Cholera Toxin co-treated with CGB3 protein] results in increased chemical synthesis of the compound] (PMID 2153673)
- CRH protein inhibits the reaction [[Colforsin co-treated with CGB3 protein] results in increased chemical synthesis of the compound] (PMID 2153673)
- Ethanol inhibits the reaction [CGB3 results in increased abundance of the compound] (PMID 18719027)
- [FSHB protein co-treated with CGB3 protein] inhibits the reaction [Puromycin Aminonucleoside results in decreased abundance of the compound] (PMID 16574160)
- Lipopolysaccharides inhibits the reaction [CGB3 protein results in increased abundance of the compound] (PMID 12207160)
- Tetradecanoylphorbol Acetate inhibits the reaction [CGB3 protein results in increased chemical synthesis of the compound] (PMID 2153673)
- Tetradecanoylphorbol Acetate inhibits the reaction [[Cholera Toxin co-treated with CGB3 protein] results in increased chemical synthesis of the compound] (PMID 2153673)
- Tetradecanoylphorbol Acetate inhibits the reaction [[Colforsin co-treated with CGB3 protein] results in increased chemical synthesis of the compound] (PMID 2153673)
- Turpentine inhibits the reaction [CGB3 protein results in increased abundance of the compound] (PMID 12207160)
- UCN protein inhibits the reaction [CGB3 results in increased abundance of the compound] (PMID 18719027)
- [bisphenol A co-treated with the compound] results in increased expression of CHEK1 mRNA (PMID 26496021)
- [estradiol 3-benzoate co-treated with [the compound co-treated with Estradiol]] results in increased expression of CHI3L1 mRNA (PMID 32741896)
- [bisphenol A co-treated with the compound] results in increased expression of CHID1 mRNA (PMID 26496021)
- [bisphenol A co-treated with the compound] results in increased expression of CHM mRNA (PMID 26496021)
- [estradiol 3-benzoate co-treated with [the compound co-treated with Estradiol]] results in decreased expression of CHMP4BL1 mRNA (PMID 32741896)
- [estradiol 3-benzoate co-treated with [the compound co-treated with Estradiol]] results in increased expression of CHP2 mRNA (PMID 32741896)
- [estradiol 3-benzoate co-treated with [the compound co-treated with Estradiol]] results in increased expression of CHRD mRNA (PMID 32741896)
- [bisphenol A co-treated with the compound] results in decreased expression of CHRM2 mRNA (PMID 26496021)
- [bisphenol A co-treated with the compound] results in increased expression of CHRNA7 mRNA (PMID 26496021)
- [estradiol 3-benzoate co-treated with [the compound co-treated with Estradiol]] results in increased expression of CHRNB4 mRNA (PMID 32741896)
- the compound inhibits the reaction [Dexamethasone results in increased expression of CHRND mRNA] (PMID 20032058)
- [bisphenol A co-treated with the compound] results in increased expression of CIB1 mRNA (PMID 26496021)
- the compound inhibits the reaction [Dexamethasone results in decreased expression of CIB2 mRNA] (PMID 20032058)
- the compound inhibits the reaction [Dexamethasone results in increased expression of CIDEA mRNA] (PMID 20032058)
- [estradiol 3-benzoate co-treated with [the compound co-treated with Estradiol]] results in increased expression of CIITA mRNA (PMID 32741896)
- [bisphenol A co-treated with the compound] results in increased expression of CIRBP mRNA (PMID 26496021)
- [bisphenol A co-treated with the compound] results in increased expression of CITED2 mRNA (PMID 26496021)
- [estradiol 3-benzoate co-treated with [the compound co-treated with Estradiol]] results in increased expression of CKAP2 mRNA (PMID 32741896)
- [estradiol 3-benzoate co-treated with [the compound co-treated with Estradiol]] results in increased expression of CKAP2L mRNA (PMID 32741896)
- [estradiol 3-benzoate co-treated with [the compound co-treated with Estradiol]] results in increased expression of CKMT1 mRNA (PMID 32741896)
- [estradiol 3-benzoate co-treated with [the compound co-treated with Estradiol]] results in increased expression of CLCA1 mRNA (PMID 32741896)
- [estradiol 3-benzoate co-treated with [the compound co-treated with Estradiol]] results in increased expression of CLCA2 mRNA (PMID 32741896)
- [estradiol 3-benzoate co-treated with [the compound co-treated with Estradiol]] results in increased expression of CLCA4L mRNA (PMID 32741896)
- [estradiol 3-benzoate co-treated with [the compound co-treated with Estradiol]] results in increased expression of CLCA5 mRNA (PMID 32741896)
- [estradiol 3-benzoate co-treated with [the compound co-treated with Estradiol]] results in decreased expression of CLCNKB mRNA (PMID 32741896)
- [bisphenol A co-treated with the compound] results in increased expression of CLDN8 mRNA (PMID 26496021)
- [estradiol 3-benzoate co-treated with [the compound co-treated with Estradiol]] results in increased expression of CLEC10A mRNA (PMID 32741896)
- [estradiol 3-benzoate co-treated with [the compound co-treated with Estradiol]] results in increased expression of CLEC12A mRNA (PMID 32741896)
- [estradiol 3-benzoate co-treated with [the compound co-treated with Estradiol]] results in increased expression of CLEC4A mRNA (PMID 32741896)
- [estradiol 3-benzoate co-treated with [the compound co-treated with Estradiol]] results in increased expression of CLEC4A1 mRNA (PMID 32741896)
- [estradiol 3-benzoate co-treated with [the compound co-treated with Estradiol]] results in increased expression of CLEC4A2 mRNA (PMID 32741896)
- [estradiol 3-benzoate co-treated with [the compound co-treated with Estradiol]] results in increased expression of CLEC4A3 mRNA (PMID 32741896)
- [estradiol 3-benzoate co-treated with [the compound co-treated with Estradiol]] results in increased expression of CLEC4B2 mRNA (PMID 32741896)
- [estradiol 3-benzoate co-treated with [the compound co-treated with Estradiol]] results in increased expression of CLEC4D mRNA (PMID 32741896)
- [estradiol 3-benzoate co-treated with [the compound co-treated with Estradiol]] results in increased expression of CLEC4E mRNA (PMID 32741896)
- [estradiol 3-benzoate co-treated with [the compound co-treated with Estradiol]] results in increased expression of CLEC7A mRNA (PMID 32741896)
- [estradiol 3-benzoate co-treated with [the compound co-treated with Estradiol]] results in increased expression of CLEC9A mRNA (PMID 32741896)
- [the compound co-treated with Estradiol] results in increased expression of CLGN mRNA (PMID 32741896)
- [bisphenol A co-treated with the compound] results in decreased expression of CLMN mRNA (PMID 26496021)
- the compound inhibits the reaction [Dexamethasone results in decreased expression of CLN6 mRNA] (PMID 20032058)
- [estradiol 3-benzoate co-treated with [the compound co-treated with Estradiol]] results in increased expression of CLSPN mRNA (PMID 32741896)
- [Estradiol co-treated with the compound] results in increased expression of CLU mRNA (PMID 11375906)
- [Estradiol co-treated with the compound] results in increased expression of CLU protein (PMID 11375906)
- the compound inhibits the reaction [Dexamethasone results in decreased expression of CLU mRNA] (PMID 20032058)
- [estradiol 3-benzoate co-treated with [the compound co-treated with Estradiol]] results in increased expression of CLXN mRNA (PMID 32741896)
- [bisphenol A co-treated with the compound] results in increased expression of CLYBL mRNA (PMID 26496021)
- [bisphenol A co-treated with the compound] results in increased expression of CMA1 mRNA (PMID 26496021)
- [estradiol 3-benzoate co-treated with [the compound co-treated with Estradiol]] results in decreased expression of CMBL mRNA (PMID 32741896)
- [estradiol 3-benzoate co-treated with [the compound co-treated with Estradiol]] results in increased expression of CMKLR1 mRNA (PMID 32741896)
- [estradiol 3-benzoate co-treated with [the compound co-treated with Estradiol]] results in increased expression of CMPK2 mRNA (PMID 32741896)
- [estradiol 3-benzoate co-treated with [the compound co-treated with Estradiol]] results in increased expression of CMTM3 mRNA (PMID 32741896)
- [bisphenol A co-treated with the compound] results in increased expression of CMTM6 mRNA (PMID 26496021)
- [bisphenol A co-treated with the compound] results in increased expression of CMTM8 mRNA (PMID 26496021)
- [estradiol 3-benzoate co-treated with [the compound co-treated with Estradiol]] results in increased expression of CNDP1 mRNA (PMID 32741896)
- the compound inhibits the reaction [Dexamethasone results in increased expression of CNKSR1 mRNA] (PMID 20032058)
- [estradiol 3-benzoate co-treated with [the compound co-treated with Estradiol]] results in increased expression of CNN2 mRNA (PMID 32741896)
- [estradiol 3-benzoate co-treated with [the compound co-treated with Estradiol]] results in increased expression of CNR2 mRNA (PMID 32741896)
- the compound inhibits the reaction [Dexamethasone results in decreased expression of CNTN1 mRNA] (PMID 20032058)
- [estradiol 3-benzoate co-treated with [the compound co-treated with Estradiol]] results in increased expression of COL15A1 mRNA (PMID 32741896)
- the compound inhibits the reaction [Dexamethasone results in decreased expression of COL15A1 mRNA] (PMID 20032058)
- [estradiol 3-benzoate co-treated with [the compound co-treated with Estradiol]] results in increased expression of COL3A1 mRNA (PMID 32741896)
- the compound inhibits the reaction [Dexamethasone results in decreased expression of COL3A1 mRNA] (PMID 20032058)
- [estradiol 3-benzoate co-treated with [the compound co-treated with Estradiol]] results in increased expression of COL5A1 mRNA (PMID 32741896)
- the compound inhibits the reaction [Dexamethasone results in decreased expression of COL5A1 mRNA] (PMID 20032058)
- the compound inhibits the reaction [Dexamethasone results in decreased expression of COL5A2 mRNA] (PMID 20032058)
- the compound inhibits the reaction [Dexamethasone results in decreased expression of COL5A3 mRNA] (PMID 20032058)
- [estradiol 3-benzoate co-treated with [the compound co-treated with Estradiol]] results in increased expression of COL6A2 mRNA (PMID 32741896)
- the compound inhibits the reaction [Dexamethasone results in decreased expression of COL6A3 mRNA] (PMID 20032058)
- [estradiol 3-benzoate co-treated with [the compound co-treated with Estradiol]] results in increased expression of COLEC12 mRNA (PMID 32741896)
- [bisphenol A co-treated with the compound] results in increased expression of COMMD8 mRNA (PMID 26496021)
- the compound inhibits the reaction [Dexamethasone results in increased expression of COMT mRNA] (PMID 20032058)
- the compound inhibits the reaction [Dexamethasone results in decreased expression of COPB2 mRNA] (PMID 20032058)
- [bisphenol A co-treated with the compound] results in increased expression of COPE mRNA (PMID 26496021)
- [bisphenol A co-treated with the compound] results in decreased expression of COPS8 mRNA (PMID 26496021)
- [bisphenol A co-treated with the compound] results in increased expression of CORIN mRNA (PMID 26496021)
- [estradiol 3-benzoate co-treated with [the compound co-treated with Estradiol]] results in decreased expression of CORIN mRNA (PMID 32741896)
- [bisphenol A co-treated with the compound] results in increased expression of CORO1B mRNA (PMID 26496021)
- [bisphenol A co-treated with the compound] results in increased expression of COX14 mRNA (PMID 26496021)
- the compound inhibits the reaction [Dexamethasone results in increased expression of CP mRNA] (PMID 20032058)
- the compound inhibits the reaction [Dexamethasone results in decreased expression of CPA1 mRNA] (PMID 20032058)
- [Estradiol co-treated with the compound] results in increased expression of CPD mRNA (PMID 11375906)
- the compound inhibits the reaction [Dexamethasone results in decreased expression of CPE mRNA] (PMID 20032058)
- [estradiol 3-benzoate co-treated with [the compound co-treated with Estradiol]] results in decreased expression of CPEB3 mRNA (PMID 32741896)
- [bisphenol A co-treated with the compound] results in decreased expression of CPLANE1 mRNA (PMID 26496021)
- [estradiol 3-benzoate co-treated with [the compound co-treated with Estradiol]] results in increased expression of CPNE7 mRNA (PMID 32741896)
- [estradiol 3-benzoate co-treated with [the compound co-treated with Estradiol]] results in increased expression of CPZ mRNA (PMID 32741896)
- [the compound co-treated with Estradiol] results in increased expression of CRACD mRNA (PMID 32741896)
- 1-Methyl-3-isobutylxanthine promotes the reaction [FSHB protein promotes the reaction [the compound results in increased phosphorylation of CREB1 protein]] (PMID 21177760)
- AG 1879 inhibits the reaction [the compound results in increased phosphorylation of CREB1 protein] (PMID 17272394)
- EGF protein inhibits the reaction [AG 1879 inhibits the reaction [the compound results in increased phosphorylation of CREB1 protein]] (PMID 17272394)
- FSHB protein promotes the reaction [the compound results in increased phosphorylation of CREB1 protein] (PMID 21177760)
- N-(2-(4-bromocinnamylamino)ethyl)-5-isoquinolinesulfonamide inhibits the reaction [1-Methyl-3-isobutylxanthine promotes the reaction [FSHB protein promotes the reaction [the compound results in increased phosphorylation of CREB1 protein]]] (PMID 21177760)
- [bisphenol A co-treated with the compound] results in increased expression of CREB3L4 mRNA (PMID 26496021)
- [estradiol 3-benzoate co-treated with [the compound co-treated with Estradiol]] results in increased expression of CREB5 mRNA (PMID 32741896)
- the compound inhibits the reaction [Dexamethasone results in increased expression of CREG mRNA] (PMID 20032058)
- 2-methyl-4-(N-propyl-N-cycloproanemethylamino)-5-chloro-6-(2,4,6-trichloranilino)pyrimidine inhibits the reaction [CRH protein results in increased secretion of the compound] (PMID 23133512)
- CRH protein inhibits the reaction [Cholera Toxin results in increased chemical synthesis of the compound] (PMID 2153673)
- CRH protein inhibits the reaction [Colforsin results in increased chemical synthesis of the compound] (PMID 2153673)
- CRH protein results in increased secretion of the compound (PMID 23133512)
- the compound inhibits the reaction [Dexamethasone results in decreased expression of CRISP1 mRNA] (PMID 20032058)
- [Estradiol co-treated with the compound] results in increased expression of CRK mRNA (PMID 11375906)
- [estradiol 3-benzoate co-treated with [the compound co-treated with Estradiol]] results in increased expression of CRMP1 mRNA (PMID 32741896)
- [bisphenol A co-treated with the compound] results in decreased expression of CRY2 mRNA (PMID 26496021)
- [estradiol 3-benzoate co-treated with [the compound co-treated with Estradiol]] results in increased expression of CRYM mRNA (PMID 32741896)
- CSAD mutant form results in decreased secretion of the compound (PMID 19921479)
- [the compound co-treated with Estradiol] results in increased expression of CSAP1 mRNA (PMID 32741896)
- [estradiol 3-benzoate co-treated with [the compound co-treated with Estradiol]] results in increased expression of CSF1R mRNA (PMID 32741896)
- [estradiol 3-benzoate co-treated with [the compound co-treated with Estradiol]] results in increased expression of CSF3R mRNA (PMID 32741896)
- [estradiol 3-benzoate co-treated with [the compound co-treated with Estradiol]] results in increased expression of CSGALNACT1 mRNA (PMID 32741896)
- the compound inhibits the reaction [Dexamethasone results in increased expression of CSRP3 mRNA] (PMID 20032058)
- [estradiol 3-benzoate co-treated with [the compound co-treated with Estradiol]] results in increased expression of CST7 mRNA (PMID 32741896)
- [estradiol 3-benzoate co-treated with [the compound co-treated with Estradiol]] results in increased expression of CSTA mRNA (PMID 32741896)
- [estradiol 3-benzoate co-treated with [the compound co-treated with Estradiol]] results in decreased expression of CTH mRNA (PMID 32741896)
- [estradiol 3-benzoate co-treated with [the compound co-treated with Estradiol]] results in increased expression of CTRC mRNA (PMID 32741896)
- [bisphenol A co-treated with the compound] results in decreased expression of CTSE mRNA (PMID 26496021)
- the compound inhibits the reaction [Dexamethasone results in increased expression of CTSL mRNA] (PMID 20032058)
- [bisphenol A co-treated with the compound] results in decreased expression of CTSML1 mRNA (PMID 26496021)
- [estradiol 3-benzoate co-treated with [the compound co-treated with Estradiol]] results in increased expression of CTSS mRNA (PMID 32741896)
- [estradiol 3-benzoate co-treated with [the compound co-treated with Estradiol]] results in increased expression of CTSW mRNA (PMID 32741896)
- [estradiol 3-benzoate co-treated with [the compound co-treated with Estradiol]] results in increased expression of CXCL1 mRNA (PMID 32741896)
- [estradiol 3-benzoate co-treated with [the compound co-treated with Estradiol]] results in increased expression of CXCL13 mRNA (PMID 32741896)
- [estradiol 3-benzoate co-treated with [the compound co-treated with Estradiol]] results in increased expression of CXCL2 mRNA (PMID 32741896)
- [estradiol 3-benzoate co-treated with [the compound co-treated with Estradiol]] results in increased expression of CXCL3 mRNA (PMID 32741896)
- [estradiol 3-benzoate co-treated with [the compound co-treated with Estradiol]] results in increased expression of CXCL9 mRNA (PMID 32741896)
- [estradiol 3-benzoate co-treated with [the compound co-treated with Estradiol]] results in increased expression of CXCR2 mRNA (PMID 32741896)
- [estradiol 3-benzoate co-treated with [the compound co-treated with Estradiol]] results in increased expression of CXCR4 mRNA (PMID 32741896)
- [estradiol 3-benzoate co-treated with [the compound co-treated with Estradiol]] results in increased expression of CXCR6 mRNA (PMID 32741896)
- [estradiol 3-benzoate co-treated with [the compound co-treated with Estradiol]] results in increased expression of CYBA mRNA (PMID 32741896)
- [estradiol 3-benzoate co-treated with [the compound co-treated with Estradiol]] results in increased expression of CYBB mRNA (PMID 32741896)
- bicalutamide inhibits the reaction [the compound results in increased expression of CYP11A1 protein] (PMID 21273442)
- [bisphenol A affects the expression of CYP11A1 mRNA] which affects the abundance of the compound (PMID 18191889)
- Finasteride promotes the reaction [the compound results in increased expression of CYP11A1 mRNA] (PMID 21273442)
- formestane promotes the reaction [the compound results in increased expression of CYP11A1 mRNA] (PMID 21273442)
- the compound promotes the reaction [FSHB results in increased expression of CYP11A1 mRNA] (PMID 21273442)
- [bisphenol A results in decreased expression of CYP17A1 protein] which results in decreased abundance of the compound (PMID 14605012)
- [bisphenol A results in increased expression of CYP17A1 mRNA] which affects the abundance of the compound (PMID 18191889)
- [prochloraz results in decreased activity of CYP17A1 protein] which results in decreased chemical synthesis of the compound (PMID 17234647, 17369198)
- bicalutamide inhibits the reaction [the compound results in increased expression of CYP19A1 protein] (PMID 21273442)
- [carbamylhydrazine results in increased activity of CYP19A1 protein] which results in increased abundance of the compound metabolite (PMID 19788891)
- CYP19A1 protein affects the metabolism of the compound (PMID 16080194)
- CYP19A1 protein results in increased metabolism of the compound (PMID 16569475, 21259292)
- Finasteride promotes the reaction [the compound results in increased expression of CYP19A1 mRNA] (PMID 21273442)
- formestane promotes the reaction [the compound results in increased expression of CYP19A1 mRNA] (PMID 21273442)
- NR5A2 mutant form inhibits the reaction [the compound results in increased expression of CYP19A1 mRNA] (PMID 21273442)
- the compound promotes the reaction [FSHB results in increased expression of CYP19A1 mRNA] (PMID 21273442)
- the compound promotes the reaction [NR5A2 protein binds to CYP19A1 promoter] (PMID 21273442)
- [the compound results in increased expression of CYP19A1 mRNA] which results in increased abundance of Estradiol (PMID 21273442)
- [the compound results in increased expression of CYP19A1 protein] which results in increased abundance of Estradiol (PMID 21273442)
- CYP1A1 protein affects the metabolism of the compound (PMID 15879494)
- the compound inhibits the reaction [Tetrachlorodibenzodioxin results in increased activity of CYP1A1 protein] (PMID 18493746)
- [estradiol 3-benzoate co-treated with [the compound co-treated with Estradiol]] results in increased expression of CYP1B1 mRNA (PMID 32741896)
- [estradiol 3-benzoate co-treated with [the compound co-treated with Estradiol]] results in decreased expression of CYP26A1 mRNA (PMID 32741896)
- [carbamylhydrazine results in decreased activity of CYP2A1 protein] which results in decreased abundance of the compound metabolite (PMID 19788891)
- [carbamylhydrazine results in increased activity of CYP2A1 protein] which results in increased abundance of the compound metabolite (PMID 19788891)
- CYP2A1 protein affects the metabolism of the compound (PMID 15879494)
- CYP2A2 protein affects the metabolism of the compound (PMID 15879494)
- CYP2A3 protein affects the metabolism of the compound (PMID 15879494)
- CYP2B1 protein affects the metabolism of the compound (PMID 15879494)
- CYP2C11 protein affects the metabolism of the compound (PMID 15879494)
- [estradiol 3-benzoate co-treated with [the compound co-treated with Estradiol]] results in decreased expression of CYP2C13 mRNA (PMID 32741896)
- [carbamylhydrazine results in increased activity of CYP3A2 protein] which results in increased abundance of the compound metabolite (PMID 19788891)
- CYP3A2 protein results in increased hydroxylation of the compound (PMID 20487198)
- Oxycodone inhibits the reaction [CYP3A2 protein results in increased hydroxylation of the compound] (PMID 20487198)
- CYP3A23-3A1 protein affects the metabolism of the compound (PMID 15879494)
- CYP3A4 protein results in increased metabolism of the compound (PMID 31870919)
- [CYP3A4 protein results in increased metabolism of the compound] which results in increased chemical synthesis of 6 beta-hydroxytestosterone (PMID 31870919)
- isobavachalcone inhibits the reaction [[CYP3A4 protein results in increased metabolism of the compound] which results in increased chemical synthesis of 6 beta-hydroxytestosterone] (PMID 31870919)
- CYP3A9 protein affects the metabolism of the compound (PMID 15879494)
- [estradiol 3-benzoate co-treated with [the compound co-treated with Estradiol]] results in increased expression of CYP3A9 mRNA (PMID 32741896)
- [bisphenol A co-treated with the compound] results in decreased expression of CYP4B1 mRNA (PMID 26496021)
- [the compound co-treated with Estradiol] results in increased expression of CYP7B1 mRNA (PMID 32741896)
- [the compound co-treated with Estradiol] results in increased expression of CYSSL3 mRNA (PMID 32741896)
- [estradiol 3-benzoate co-treated with [the compound co-treated with Estradiol]] results in increased expression of CYTH4 mRNA (PMID 32741896)
- [bisphenol A co-treated with the compound] results in increased expression of DAAM2 mRNA (PMID 26496021)
- [bisphenol A co-treated with the compound] results in increased expression of DACH2 mRNA (PMID 26496021)
- [bisphenol A co-treated with the compound] results in increased expression of DAPL1 mRNA (PMID 26496021)
- the compound inhibits the reaction [Dexamethasone results in decreased expression of DBH mRNA] (PMID 20032058)
- [estradiol 3-benzoate co-treated with [the compound co-treated with Estradiol]] results in increased expression of DCLK1 mRNA (PMID 32741896)
- [bisphenol A co-treated with the compound] results in increased expression of DCUN1D2 mRNA (PMID 26496021)
- [bisphenol A co-treated with the compound] results in increased expression of DDIAS mRNA (PMID 26496021)
- the compound inhibits the reaction [Dexamethasone results in increased expression of DDIT4 mRNA] (PMID 20032058)
- the compound inhibits the reaction [Dexamethasone results in increased expression of DDIT4 protein] (PMID 20032058)
- the compound inhibits the reaction [Methylprednisolone results in increased expression of DDIT4 protein] (PMID 21931329)
- [bisphenol A co-treated with the compound] results in increased expression of DDX60 mRNA (PMID 26496021)
- [estradiol 3-benzoate co-treated with [the compound co-treated with Estradiol]] results in increased expression of DDX60 mRNA (PMID 32741896)
- [estradiol 3-benzoate co-treated with [the compound co-treated with Estradiol]] results in increased expression of DEFA10 mRNA (PMID 32741896)
- [estradiol 3-benzoate co-treated with [the compound co-treated with Estradiol]] results in increased expression of DEFA5 mRNA (PMID 32741896)
- [bisphenol A co-treated with the compound] results in increased expression of DEFB2 mRNA (PMID 26496021)
- the compound inhibits the reaction [Dexamethasone results in decreased expression of DEGS1 mRNA] (PMID 20032058)
- [estradiol 3-benzoate co-treated with [the compound co-treated with Estradiol]] results in increased expression of DEPDC1 mRNA (PMID 32741896)
- [estradiol 3-benzoate co-treated with [the compound co-treated with Estradiol]] results in increased expression of DEPDC1B mRNA (PMID 32741896)
- [estradiol 3-benzoate co-treated with [the compound co-treated with Estradiol]] results in decreased expression of DERL3 mRNA (PMID 32741896)
- the compound inhibits the reaction [Dexamethasone results in increased expression of DGAT2 mRNA] (PMID 20032058)
- [estradiol 3-benzoate co-treated with [the compound co-treated with Estradiol]] results in decreased expression of DHRS2 mRNA (PMID 32741896)
- [estradiol 3-benzoate co-treated with [the compound co-treated with Estradiol]] results in increased expression of DHX58 mRNA (PMID 32741896)
- [estradiol 3-benzoate co-treated with [the compound co-treated with Estradiol]] results in increased expression of DIAPH3 mRNA (PMID 32741896)
- [bisphenol A co-treated with the compound] results in decreased expression of DIS3L mRNA (PMID 26496021)
- [bisphenol A co-treated with the compound] results in increased expression of DISP2 mRNA (PMID 26496021)
- [estradiol 3-benzoate co-treated with [the compound co-treated with Estradiol]] results in increased expression of DMBT1 mRNA (PMID 32741896)
- [bisphenol A co-treated with the compound] results in decreased expression of DMXL2 mRNA (PMID 26496021)
- [bisphenol A co-treated with the compound] results in decreased expression of DNAJC17L1 mRNA (PMID 26496021)
- [bisphenol A co-treated with the compound] results in increased expression of DNAJC6 mRNA (PMID 26496021)
- [the compound co-treated with vinclozolin] results in increased expression of DNMT1 mRNA (PMID 20056826)

Compound: Testosterone (MeSH D013739)
